Kinetic measurements of one enzymatic reaction
Escherichia coli: isochorismatase (EC 3.3.2.1), entB (P0ADI4). Source: Subcloning of the enterobactin biosynthetic gene entB: expression, purification, characterization, and substrate specificity of isochorismatase (PMID 2139796).
  - forward direction; recombinant; pH 7.01, 37 °C; kcat/Km(Isochorismate) 6.667e+05 M^-1 s^-1, kcat 10 s^-1, Km(Isochorismate) 1.47e-05 M, Vmax 0.0003083 mol s^-1 g^-1

Reaction: H2O + Isochorismate <-> Pyruvate + 2,3-Dihydro-2,3-dihydroxybenzoate (SABIO-RK)